A drug

Properties
* Formula: C16H13ClO4S
* Exact mass: 336.0223
* Mol weight: 336.79

Efficacy
* Radioprotector

This drug is Recilisib (USAN/INN).
KEGG drug D10346

Cross-references
* CAS: 334969-03-8
* PubChem: 172232440
